Data on one enzyme class from the literature (BRENDA) (part 2 of 2)
Reaction: a very-long-chain acyl-CoA + malonyl-CoA = a very-long-chain 3-oxoacyl-CoA + CO2 + coenzyme A

Subunits:
- x * 29000, recombinant deglycosylated 3xFLAG-tagged enzyme, SDS-PAGE, x * 32000, recombinant glycosylated 3xFLAG-tagged enzyme, SDS-PAGE; Homo sapiens [Naganuma 2014]
- x * 32000, SDS-PAGE; Saccharomyces cerevisiae [Dittrich 1998]
- x * 43000, SDS-PAGE; Arabidopsis thaliana [Ghanevati 2002]
- x * 55000, calculated from amino acid sequence; Gossypium hirsutum [Qin 2007]
- x * 58300, calculated from amino acid sequence; Arabidopsis thaliana [Todd 1999]

Molecular weight:
- 29000 Da (x * 29000, recombinant deglycosylated 3xFLAG-tagged enzyme, SDS-PAGE, x * 32000, recombinant glycosylated 3xFLAG-tagged enzyme, SDS-PAGE); Homo sapiens [Naganuma 2014]
- 32000 Da (x * 29000, recombinant deglycosylated 3xFLAG-tagged enzyme, SDS-PAGE, x * 32000, recombinant glycosylated 3xFLAG-tagged enzyme, SDS-PAGE); Homo sapiens [Naganuma 2014]
- 32000 Da (x * 32000, SDS-PAGE); Saccharomyces cerevisiae [Dittrich 1998]
- 43000 Da (x * 43000, SDS-PAGE); Arabidopsis thaliana [Ghanevati 2002]
- 55000 Da (x * 55000, calculated from amino acid sequence); Gossypium hirsutum [Qin 2007]
- 56400 Da (calculated from amino acid sequence); Crambe hispanica subsp. abyssinica [Fujisawa 2008]
- 58300 Da (x * 58300, calculated from amino acid sequence); Arabidopsis thaliana [Todd 1999]

pH optimum:
- 6.6-7.5; Arabidopsis thaliana [Ghanevati 2002]
- 6.8 (assay at); Homo sapiens [Naganuma 2014]

Temperature optimum:
- 37 °C (assay at); Homo sapiens [Naganuma 2014]

pI:
- 9.3 (calculated from amino acid sequence); Crambe hispanica subsp. abyssinica [Fujisawa 2008]

Cloning:
- expressed in Arabidopsis thaliana and Brassica carinata; Crambe hispanica subsp. abyssinica [Fujisawa 2008]
- expressed in Nicotiana tabacum; Arabidopsis thaliana [Kunst 2000]
- expressed in Saccharomyces cerevisiae; Dictyostelium discoideum, Arabidopsis thaliana [Blacklock 2008, Blacklock 2006, Tresch 2012]
- expressed in Saccharomyces cerevisiae and Nicotiana tabacum; Arabidopsis thaliana [Millar 1997]
- expressed in Saccharomyces cerevisiae BY4741 elo3 mutant cells; Oryza sativa Japonica Group [Wang 2017]
- expressed in Saccharomyces cerevisiae elo3 deletion mutation strain W1536-5B and elo2 and elo3 double-deletion strain W1536; Gossypium hirsutum [Qin 2007]
- expressed in Saccharomyces cerevisiae strain InvSc1; Arabidopsis thaliana [Ghanevati 2002]
- mutant enzymes are expressed in Saccharomyces cerevisiae; Brassica napus [Katavic 2004]
- recombinant expression of N-terminally 3xFLAG-tagged enzyme ELOVL6 in HEK-293 T cells; Homo sapiens [Naganuma 2014]

Purification:
- Ni2+-PDC column chromatography; Arabidopsis thaliana [Ghanevati 2002]
- recombinant N-terminally 3xFLAG-tagged enzyme ELOVL6 from HEK-293 T cells by solubilization with Triton X-100 and affinity chromatography; Homo sapiens [Naganuma 2014]
- the His6-tagged enzyme is purified by Ni2+-pentadentate chelator affinity matrix column chromatography; Arabidopsis thaliana [Blacklock 2006]

Renaturation:
- recombinant enzyme ELOVL6 has no enzyme activity under solubilized conditions, reconstitution of ELOVL6 into proteoliposomes enables it to exhibit enzyme activity; Homo sapiens [Naganuma 2014]

Application:
- medicine (human cytomegalovirus HMCV induces isoform ELOVL7 by more than 150fold. The induction is dependent on mTOR and SREBP-1. ELOVL7 knockdown or mTOR inhibition impairs HCMV-induced fatty acid elongation, HCMV particle release, and infectivity per particle. ELOVL7 overexpression enhances HCMV replication. During HCMV infection, mTOR activity is maintained by the viral protein pUL38. Expression of pUL38 is sufficient to induce ELOVL7, and pUL38-deficient virus is partially defective in ELOVL7 induction and fatty acid elongation); Homo sapiens [Purdy 2015]

Enzyme: EC 2.3.1.199: very-long-chain 3-oxoacyl-CoA synthase.
Names used:
- 3-ketoacyl CoA synthase; Arabidopsis thaliana [Lee 2009]
- 3-ketoacyl-CoA synthase; Crambe hispanica subsp. abyssinica, Arabidopsis thaliana, Brassica napus, Gossypium hirsutum, Lemna aequinoctialis [Fujisawa 2008, Blacklock 2006, Katavic 2004, Qin 2007, Tresch 2012, Todd 1999]
- acyl-CoA elongase; Saccharomyces cerevisiae [Dittrich 1998]
- At1g01120; Arabidopsis thaliana [Blacklock 2006]
- At2g26640; Arabidopsis thaliana [Blacklock 2006]
- beta-ketoacyl CoA synthase; Arabidopsis thaliana [Millar 1997]
- beta-ketoacyl-CoA synthase; Arabidopsis thaliana, Hordeum vulgare, Oryza sativa Japonica Group [Reina-Pinto 2009, Li 2018, Wang 2017]
- Cer-zh; Hordeum vulgare [Li 2018]
- CER2-LIKE1; Arabidopsis thaliana [Haslam 2015]
- CER2-LIKE2; Arabidopsis thaliana [Haslam 2015]
- CER26; Arabidopsis thaliana [Haslam 2015]
- CER26L; Arabidopsis thaliana [Haslam 2015]
- CER6; Gossypium hirsutum, Arabidopsis thaliana [Qin 2007, Fiebig 2000]
- CER6 (KCS6); Arabidopsis thaliana [Tresch 2012]
- CER60; Arabidopsis thaliana [Fiebig 2000]
- CER60 (KCS5); Arabidopsis thaliana [Tresch 2012]
- condensing enzyme; Arabidopsis thaliana [Millar 1997]
- Cut1; Arabidopsis thaliana [Kunst 2000, Millar 1999, Fiebig 2000]
- CUT1L; Oryza sativa [Yamauchi 2015]
- ECERIFERUM 26; Arabidopsis thaliana [Haslam 2015]
- ECERIFERUM 26-like; Arabidopsis thaliana [Haslam 2015]
- ELO; Dictyostelium discoideum [Blacklock 2008]
- ELo1; Saccharomyces cerevisiae [Dittrich 1998, Toke 1996]
- Elo1p; Saccharomyces cerevisiae [Toke 1996]
- Elo1p (isozyme); Saccharomyces cerevisiae [Oh 1997]
- Elo2p (isozyme); Saccharomyces cerevisiae [Oh 1997]
- Elo3p (isozyme); Saccharomyces cerevisiae [Oh 1997]
- EloA; Dictyostelium discoideum [Blacklock 2008]
- ELOVL1; Mus musculus [Sassa 2013]
- ELOVL5; Solea senegalensis [Morais 2015]
- Elovl6; Homo sapiens [Naganuma 2014]
- ELOVL7; Homo sapiens [Purdy 2015]
- FA elongase; Homo sapiens [Naganuma 2014]
- FAE1; Crambe hispanica subsp. abyssinica, Arabidopsis thaliana, Brassica napus [Fujisawa 2008, Blacklock 2006, Katavic 2004, Reina-Pinto 2009, Millar 1997]
- FAE1 (KCS18); Arabidopsis thaliana [Tresch 2012]
- FAE1 beta-ketoacyl-CoA synthase; Arabidopsis thaliana [Ghanevati 2002]
- FAE1 KCS; Arabidopsis thaliana [Ghanevati 2002]
- Fatty acid elongase; Dictyostelium discoideum, Arabidopsis thaliana, Homo sapiens [Blacklock 2008, Todd 1999, Naganuma 2014]
- fatty acid elongase 1; Arabidopsis thaliana, Brassica napus [Blacklock 2006, Katavic 2004]
- fatty acid elongation 1; Crambe hispanica subsp. abyssinica [Fujisawa 2008]
- fatty acid elongation1; Arabidopsis thaliana [Reina-Pinto 2009]
- KCS; Crambe hispanica subsp. abyssinica, Arabidopsis thaliana, Gossypium hirsutum, Lemna aequinoctialis, Oryza sativa Japonica Group [Fujisawa 2008, Blacklock 2006, Qin 2007, Tresch 2012, Reina-Pinto 2009, Lee 2009, Wang 2017]
- Kcs1; Arabidopsis thaliana, Hordeum vulgare [Blacklock 2006, Tresch 2012, Todd 1999, Li 2018]
- KCS17; Arabidopsis thaliana [Tresch 2012]
- KCS2; Arabidopsis thaliana [Tresch 2012]
- KCS2/DAISY (isoform); Arabidopsis thaliana [Lee 2009]
- KCS20; Arabidopsis thaliana [Tresch 2012]
- KCS20 (isoform); Arabidopsis thaliana [Lee 2009]
- MALCE1; Mortierella alpina [Sakuradani 2009]
- microsomal fatty acid elongase; Arabidopsis thaliana [Millar 1997]
- Onion2; Oryza sativa [Tsuda 2013]
- Os03g0220100; Oryza sativa [Yamauchi 2015]
- Os10 g0416200; Oryza sativa [Tsuda 2013]
- seed-specific condensing enzyme; Brassica napus [Katavic 2004]
- very-long-chain fatty acid condensing enzyme; Arabidopsis thaliana [Millar 1999]
- very-long-chain fatty acid-condensing enzyme; Arabidopsis thaliana [Kunst 2000]
- VLCFA condensing enzyme; Arabidopsis thaliana [Millar 1999]
- VLCFA elongase; Arabidopsis thaliana [Tresch 2012]
- WSL4; Oryza sativa Japonica Group [Wang 2017]

References:
[Dittrich 1998] Dittrich, F.; Zajonc, D.; Huhne, K.; Hoja, U.; Ekici, A.; Greiner, E.; Klein, H.; Hofmann, J.; Bessoule, J.J.; Sperling, P.; Schweizer, E. Fatty acid elongation in yeast. Biochemical characteristics of the enzyme system and isolation of elongation-defective mutants (1998), Eur. J. Biochem., 252, 477-485.
[Blacklock 2008] Blacklock, B.J.; Kelley, D.; Patel, S. A fatty acid elongase ELO with novel activity from Dictyostelium discoideum (2008), Biochem. Biophys. Res. Commun., 374, 226-230.
[Sakuradani 2009] Sakuradani, E.; Nojiri, M.; Suzuki, H.; Shimizu, S. Identification of a novel fatty acid elongase with a wide substrate specificity from arachidonic acid-producing fungus Mortierella alpina 1S-4 (2009), Appl. Microbiol. Biotechnol., 84, 709-716.
[Fujisawa 2008] Fujisawa, M.; Watanabe, M.; Choi, S.K.; Teramoto, M.; Ohyama, K.; Misawa, N. Enrichment of carotenoids in flaxseed (Linum usitatissimum) by metabolic engineering with introduction of bacterial phytoene synthase gene crtB (2008), J. Biosci. Bioeng., 105, 636-641.
[Blacklock 2006] Blacklock, B.; Jaworski, J. Substrate specificity of Arabidopsis 3-ketoacyl-CoA synthases (2006), Biochem. Biophys. Res. Commun., 346, 583-590.
[Kunst 2000] Kunst, L.; Clemens, S.; Hooker, T. Expression of the wax-specific condensing enzyme CUT1 in Arabidopsis (2000), Biochem. Soc. Trans., 28, 651-654.
[Ghanevati 2002] Ghanevati, M.; Jaworski, J. Engineering and mechanistic studies of the Arabidopsis FAE1 beta-ketoacyl-CoA synthase, FAE1 KCS (2002), Eur. J. Biochem., 269, 3531-3539.
[Katavic 2004] Katavic, V.; Barton, D.; Giblin, E.; Reed, D.; Kumar, A.; Taylor, D. Gaining insight into the role of serine 282 in B. napus FAE1 condensing enzyme (2004), FEBS Lett., 562, 118-124.
[Toke 1996] Toke, D.; Martin, C. Isolation and characterization of a gene affecting fatty acid elongation in Saccharomyces cerevisiae (1996), J. Biol. Chem., 271, 18413-18422.
[Oh 1997] Oh, C.; Toke, D.; Mandala, S.; Martin, C. ELO2 and ELO3, homologues of the Saccharomyces cerevisiae ELO1 gene, function in fatty acid elongation and are required for sphingolipid formation (1997), J. Biol. Chem., 272, 17376-17384.
[Qin 2007] Qin, Y.; Pujol, F.; Hu, C.; Feng, J.; Kastaniotis, A.; Hiltunen, J.; Zhu, Y. Genetic and biochemical studies in yeast reveal that the cotton fibre-specific GhCER6 gene functions in fatty acid elongation (2007), J. Exp. Bot., 58, 473-481.
[Tresch 2012] Tresch, S.; Heilmann, M.; Christiansen, N.; Looser, R.; Grossmann, K. Inhibition of saturated very-long-chain fatty acid biosynthesis by mefluidide and perfluidone, selective inhibitors of 3-ketoacyl-CoA synthases (2012), Phytochemistry, 76, 162-171.
[Millar 1999] Millar, A.; Clemens, S.; Zachgo, S.; Michael Giblin, E.; Taylor, D.; Kunst, L. CUT1, an Arabidopsis gene required for cuticular wax biosynthesis and pollen fertility, encodes a very-long-chain fatty acid condensing enzyme (1999), Plant Cell, 11, 825-838.
[Fiebig 2000] Fiebig, A.; Mayfield, J.; Miley, N.; Chau, S.; Fischer, R.; Preuss, D. Alterations in CER6, a gene identical to CUT1, differentially affect long-chain lipid content on the surface of pollen and stems (2000), Plant Cell, 12, 2001-2008.
[Reina-Pinto 2009] Reina-Pinto, J.; Voisin, D.; Kurdyukov, S.; Faust, A.; Haslam, R.; Michaelson, L.; Efremova, N.; Franke, B.; Schreiber, L.; Napier, J.; Yephremov, A. Misexpression of fatty acid elongation1 in the Arabidopsis epidermis induces cell death and suggests a critical role for phospholipase A2 in this process (2009), Plant Cell, 21, 1252-1272.
[Millar 1997] Millar, A.; Kunst, L. Very-long-chain fatty acid biosynthesis is controlled through the expression and specificity of the condensing enzyme (1997), Plant J., 12, 121-131.
[Todd 1999] Todd, J.; Post-Beittenmiller, D.; Jaworski, J. KCS1 encodes a fatty acid elongase 3-ketoacyl-CoA synthase affecting wax biosynthesis in Arabidopsis thaliana (1999), Plant J., 17, 119-130.
[Lee 2009] Lee, S.; Jung, S.; Go, Y.; Kim, H.; Kim, J.; Cho, H.; Park, O.; Suh, M. Two Arabidopsis 3-ketoacyl CoA synthase genes, KCS20 and KCS2/DAISY, are functionally redundant in cuticular wax and root suberin biosynthesis, but differentially controlled by osmotic stress (2009), Plant J., 60, 462-475.
[Purdy 2015] Purdy, J.G.; Shenk, T.; Rabinowitz, J.D. Fatty acid elongase 7 catalyzes lipidome remodeling essential for human cytomegalovirus replication (2015), Cell Rep., 10, 1375-1385.
[Sassa 2013] Sassa, T.; Ohno, Y.; Suzuki, S.; Nomura, T.; Nishioka, C.; Kashiwagi, T.; Hirayama, T.; Akiyama, M.; Taguchi, R.; Shimizu, H.; Itohara, S.; Kihara, A. Impaired epidermal permeability barrier in mice lacking elovl1, the gene responsible for very-long-chain fatty acid production (2013), Mol. Cell. Biol., 33, 2787-2796.
[Tsuda 2013] Tsuda, K.; Akiba, T.; Kimura, F.; Ishibashi, M.; Moriya, C.; Nakagawa, K.; Kurata, N.; Ito, Y. ONION2 fatty acid elongase is required for shoot development in rice (2013), Plant Cell Physiol., 54, 209-217.
[Haslam 2015] Haslam, T.M.; Haslam, R.; Thoraval, D.; Pascal, S.; Delude, C.; Domergue, F.; Fernandez, A.M.; Beaudoin, F.; Napier, J.A.; Kunst, L.; Joubes, J. ECERIFERUM2-LIKE proteins have unique biochemical and physiological functions in very-long-chain fatty acid elongation (2015), Plant Physiol., 167, 682-692.
[Yamauchi 2015] Yamauchi, T.; Shiono, K.; Nagano, M.; Fukazawa, A.; Ando, M.; Takamure, I.; Mori, H.; Nishizawa, N.K.; Kawai-Yamada, M.; Tsutsumi, N.; Kato, K.; Nakazono, M. Ethylene biosynthesis is promoted by very-long-chain fatty acids during lysigenous aerenchyma formation in rice roots (2015), Plant Physiol., 169, 180-193.
[Naganuma 2014] Naganuma, T.; Kihara, A. Two modes of regulation of the fatty acid elongase ELOVL6 by the 3-ketoacyl-CoA reductase KAR in the fatty acid elongation cycle (2014), PLoS ONE, 9, e101823.
[Morais 2015] Morais, S.; Mourente, G.; Martinez, A.; Gras, N.; Tocher, D.R. Docosahexaenoic acid biosynthesis via fatty acyl elongase and DELTA4-desaturase and its modulation by dietary lipid level and fatty acid composition in a marine vertebrate (2015), Biochim. Biophys. Acta, 1851, 588-597 .
[Li 2018] Li, C.; Haslam, T.M.; Krueger, A.; Schneider, L.M.; Mishina, K.; Samuels, L.; Yang, H.; Kunst, L.; Schaffrath, U.; Nawrath, C.; Chen, G.; Komatsuda, T.; von Wettstein-Knowles, P. The beta-ketoacyl-CoA synthase HvKCS1, encoded by Cer-zh, plays a key role in synthesis of barley leaf wax and germination of barley powdery mildew (2018), Plant Cell Physiol., 59, 806-822 .
[Wang 2017] Wang, X.; Guan, Y.; Zhang, D.; Dong, X.; Tian, L.; Qu, L.Q. A beta-ketoacyl-CoA synthase is involved in rice leaf cuticular wax synthesis and requires a CER2-LIKE protein as a cofactor (2017), Plant Physiol., 173, 944-955 .